# SEPALLATA3_CONFIRMED

Organism: Arabidopsis thaliana
Source: PlantGSEA

Confirmed target genes of transcription factor: SEPALLATA3

Confirmed target genes of transcription factor: SEPALLATA3 according to Yilmaz et al: AGRIS: the Arabidopsis Gene Regulatory Information Server, an update. Nucleic acids research 2011, 39(Database issue):D1118-1122

Genes (15):
AG, AGL15, AGL20, AGL24, AGL8, AP1, AP3, PI, SEP1, SEP2, SEP3, SEP4, SHP1, SHP2, SVP

Authors: Xijin Ge
Collection: TF
